# cholesterol:NADP+ Delta24-oxidoreductase
KEGG reaction R01457

Equation:
Cholesterol + NADP+ <=> Desmosterol + H+ + NADPH

Compounds:
* NADPH (C00005, C21H30N7O17P3)
* NADP+ (C00006, C21H29N7O17P3)
* H+ (C00080, H)
* Cholesterol (C00187, C27H46O)
* Desmosterol (C01802, C27H44O)

Substrate-product pairs:
* NADPH / NADP+ (RC00001)
* Cholesterol / Desmosterol (RC00522)

Pathways:
* Steroid biosynthesis (map00100)
* Metabolic pathways (map01100)

Enzymes:
* Delta24-sterol reductase (EC 1.3.1.72)

Orthologs:
* Delta24-sterol reductase (DHCR24, DWF1, K09828): human DHCR24; Arabidopsis DWF1

Cross-references:
* RHEA: 36394
